Pathway figure: Identification and Functional Characterization of Lipotoxicity-Related Genes in Thyroid Carcinoma (THCA)
Paper: Transcriptome and experimental validation identify prognostic genes associated with lipotoxicity in thyroid carcinoma. Bin Lin, et al. BMC Cancer. 2026;26(NA). PMC13191948, F1
Text mining of the figure suggests these Homo sapiens genes: SBSN, HYDIN, TGM3, HRK, RSPH1, LDLR, PDIA6, HDAC4, TRIB3, ITPR3, KLHL6, CES1, APOE, MCU, BMF, BBC3, AADAC, BCL2L1, ANXA2, CPD, SPRY4, APOL1, STAT1, ARG1, MTTP, LOXL2, AMFR, ATF3, PTX3, CXCL1, TLR2, BCL2, RETN, PLIN1, EGR1, XBP1, UCP2, LPL, HRAS, DGAT2, CALCA, TGFB1, CD44, SIRT6, IL4, PLIN2, MGLL, MYOC, CYP27B1, INSR, IL6, RELN, ADH1B, GAPDH, TNF, PNPLA3, DPT, SNAI1, NR4A1, DPP4, SLC27A2, HSPA1A, PPARG, AGR3, NUPR1, GPT, KCNA1, IL7, HGF, SLC6A15, FAS, PC, SCD, SFTPA1, ARHGAP36, IRS1, FABP4, ZCCHC12, DMBX1, DDR1, SPP1, KLK11, PRSS2, SLC22A31, GABRB2, SYT12, APLN, SPARC, GPAT3, GCK, HNF1B, NPY, CDKN2B, IDI1, VSIG4, TLCD1, GSDMA, TKT, TF, EGFR

Caption: Identification and Functional Characterization of Lipotoxicity-Related Genes in Thyroid Carcinoma (THCA). a Volcano plot of differentially expressed genes (DEGs) in THCA compared to control. The x-axis represents the log2 fold change (FC), and the y-axis represents -Log10(p-value). Each point corresponds to a gene, with horizontal and vertical reference lines indicating thresholds at -Log10(0.05) = 1.3 and log2 FC = ± 0.5, respectively. Genes in the top-right quadrant (orange) are upregulated DEGs, while those in the top-left quadrant (blue) are downregulated. Non-significant genes are represented in grey. The top 10 upregulated and downregulated genes, based on the largest absolute log2 FC values, are highlighted. b Heatmap of DEGs between THCA and normal tissue samples. c Venn diagram showing the intersection of DEGs and lipotoxicity-related genes (L-RGs). The orange circles represent DEGs, while the blue circles represent L-RGs. d Protein–protein interaction (PPI) network illustrating interactions among candidate L-RGs. e Gene Ontology (GO) enrichment analysis of candidate L-RGs. This analysis identifies 1,546 enriched biological functions, including 1,439 biological processes (BP), 34 cellular components (CC), and 73 molecular functions (MF). f Kyoto Encyclopedia of Genes and Genomes (KEGG) pathway enrichment analysis of candidate L-RGs
